HLA-G (Homo sapiens): relations recorded in Comparative Toxicogenomics Database
Pathway Commons computed the links between genes from records about chemicals. Many just mean that two genes share a chemical or a treatment in the cited papers.

HLA-G changes the state of MTOR; PTPN11.
HLA-G has its expression controlled by NOG [PMID 27188386].
HLA-G is affected by 17beta-estradiol [PMID 19619570, 21185374]; 2,3,7,8-tetrachlorodibenzodioxine [PMID 19619570, 22574217]; 5-aza-2'-deoxycytidine [PMID 17949227, 18498645, 18823661]; 5-fluorouracil [PMID 16101138]; Arsenic [PMID 32525701]; Arsenic Trioxide [PMID 15725085, 15761015, 19128835]; EC 3.4.15.1 (peptidyl-dipeptidase A) inhibitor [PMID 25811541]; Octicizer [PMID 35503735]; Omeprazole [PMID 25811541]; Selenium [PMID 19244175]; Vitamin E [PMID 19244175]; Zinc deficiency [PMID 18356318]; acetylsalicylic acid [PMID 14976132]; all-trans-retinoic acid [PMID 15498508, 15894607, 33167477]; benzo[a]pyrene [PMID 27901495]; benzo[a]pyrene diol epoxide I [PMID 19150397]; bifenthrin [PMID 24938463]; bisphenol A [PMID 31601247, 33953208]; bisphenol F [PMID 31601247]; bumetanide [PMID 25811541]; cadmium atom [PMID 36370079]; carbamazepine [PMID 25811541]; cefadroxil [PMID 25811541]; cefazolin [PMID 25811541]; ciprofloxacin [PMID 25811541].
HLA-G is affected by cisplatin [PMID 21858171]; cobalt dichloride [PMID 19376846]; cyclosporin A [PMID 22147139]; disodium selenite [PMID 18175754]; dorsomorphin [PMID 27188386]; entinostat [PMID 27188386]; erythromycin A [PMID 25811541]; fulvestrant [PMID 24938463, 31601247]; glimepiride [PMID 25811541]; ifosfamide [PMID 25811541]; isotretinoin [PMID 20436886]; ketorolac [PMID 25811541]; lisinopril dihydrate [PMID 25811541]; meropenem [PMID 25811541]; methotrexate [PMID 16906016, 17400583]; mifepristone [PMID 16210391, 22490650]; phenylmercury acetate [PMID 26272509, 27188386]; piroxicam [PMID 21858171]; progesterone [PMID 16210391, 19527229, 22490650]; pyrimethamine [PMID 25811541]; rifampicin [PMID 25811541]; sulfamethoxazole [PMID 25811541]; sulforaphane [PMID 31838189]; tamibarotene [PMID 15498508]; valproic acid [PMID 19101580, 23179753, 24935251, 25979313, 26272509, 27188386 and 1 more].
HLA-G is affected by vorinostat [PMID 27188386].